Candidate Homo sapiens genes, from OCR of the figure and alias matching: CHEK1, HERC6, MSH2, PPIE, ACAN, CDC25A, PRIM1, CRHBP, DAPK1, VEGFA, GATM, MMP11, PLXNC1, DAAM1, CD47, CSPG4, SOX4, NR4A3, MFAP2, E2F1, HES1, C3, RAPGEF3, TYMS, GSE1, GAS7, LOXL1, FAM107A, GRIA1, ESR2, ZEB1, THBS1, GLCE, FOXM1

Caption: (A) The resultant DE miRNAs were analyzed through the use of IPA (Ingenuity Pathway Analysis, QIAGEN Inc., https://www.qiagenbioinformatics.com/products/ingenuitypathway-analysis) to examine the crosstalk between the TGFB1 signaling pathway and miR-34a and miR-16a-5p (seed of miR-424-5p). We revealed a number of genes and pathways, most notably VEGFA, that are reciprocally regulated by these negatively correlated transcription regulators. (B) Total mRNA was purified from CCs denuded from GV COC and M2 COC aspirated during IVF procedures. The mRNAs were subjected to qPCR in duplicate with the examined genes and ACTB primers. Gene expression was calculated relative to the ACTB level in the same sample and expression levels were compared using Student’s t-test. The difference reached p = 0.006 for FOXM1, p = 0.01 for TOP2A and p = 0.08 for CD47. RNAseq (green) and qPCR (blue) results are presented as log2-fold change between COC M2 and COC GV samples.
Paper: Characterization of the miRNA regulators of the human ovulatory cascade. G. M. Yerushalmi, et al. Sci Rep. 2018;8:15605. PMC6199329, F4
Pathway figure: Characterization of the miRNA regulators of the human ovulatory cascade.
